Type: synthetic organic, approved drug

Targets:
Nav1.2 [Scn2a] (channel blocker, pore blocker; pIC50 5.0; rat; PMID 8799190)
Nav1.4 [Scn4a] (channel blocker, pore blocker; pIC50 2.7; rat; PMID 10533585)
Nav1.5 [SCN5A] (channel blocker, pore blocker; pKd 4.8; human; PMID 8786356)
Nav1.5 [Scn5a] (channel blocker, pore blocker; pIC50 4.2; rat; PMID 2546048)
Nav1.7 [Scn9a] (channel blocker, pore blocker; pIC50 3.3; rat; PMID 15148257)
Nav1.8 [Scn10a] (channel blocker, pore blocker; pIC50 4.0; rat; PMID 1514825)

Ligand: lidocaine